Organism: Homo sapiens
Source: CORUM
Cell line: HEK-293T cells
Purification: coimmunoprecipitation; gst pull down
Reference: PMID 27208173

Subunits (2):
- ACTN1 (actinin alpha 1): Alpha-actinin-1
- ADORA2B (adenosine A2b receptor): Adenosine receptor A2b

Complex: ACTN1-ADORA2B complex
A2BAR (A2B adenosine receptor) has been implicated in several physiological conditions, such as allergic or inflammatory disorders, vasodilation, cell growth and epithelial electrolyte secretion. Actinin-1 binding stabilized the global and cell-surface expression of A2BAR.
Functions: G protein-coupled adenosine receptor signaling pathway; G protein-coupled receptor signaling pathway; G protein-coupled purinergic nucleotide receptor signaling pathway
